Allopurinol
Bos taurus, Comparative Toxicogenomics Database, MeSH D000493

Allopurinol results in decreased activity of protein:
- XDH (PMID 1314387)

Interactions in context:
- Allopurinol inhibits the reaction [Oxygen deficiency results in increased transport of ALB protein] (PMID 1314387)
